Regulator: MBD4
Type: protein
Organism: Homo sapiens
Identifier: O95243
Protein name: Methyl-CpG-binding domain protein 4

Targets:
- MBD4 up-regulates Base-excision_repair (phenotype) (indirect). PMID 23195996, PMID 23545420
- MBD4 up-regulates DNA_repair (phenotype) (indirect). PMID 23195996
- MBD4 increases the expression of CYP27B1 by transcriptional regulation. PMID 23195996